Snapin (MGI:MGI:1333745)
GO-CAM causal activity model. Organism: Mus musculus.

Annotated activities:
- Snapin has SNARE binding [sequence orthology: PMID 10195194]
- Snapin acts causally upstream of or within chemical synaptic transmission (occurs in cerebral cortex) [mutant phenotype: PMID 19217378]
- Snapin acts causally upstream of or within protein maturation (occurs in lysosome; occurs in neuron) [mutant phenotype: PMID 20920792]
- Snapin acts causally upstream of or within protein-containing complex localization (occurs in neuron; ends in late endosome; primary input dynein complex) [mutant phenotype: PMID 20920792]
- Snapin acts causally upstream of or within lysosome organization (occurs in neuron) [mutant phenotype: PMID 20920792]
- Snapin acts causally upstream of or within late endosome to lysosome transport (occurs in neuron) [mutant phenotype: PMID 20920792]
- Snapin acts causally upstream of or within synaptic vesicle fusion to presynaptic active zone membrane [mutant phenotype: PMID 19217378]
- Snapin acts causally upstream of or within endosome to lysosome transport [sequence orthology: GO_REF:0000008]
- Snapin acts causally upstream of or within retrograde axonal transport (occurs in neuron; primary input late endosome) [mutant phenotype: PMID 20920792]
- Snapin acts causally upstream of or within synaptic vesicle exocytosis [sequence orthology: PMID 10195194]
- Snapin acts causally upstream of or within lysosomal lumen acidification (occurs in neuron) [mutant phenotype: PMID 20920792]
- Snapin acts causally upstream of or within terminal button organization [mutant phenotype: PMID 19217378]
- Snapin acts causally upstream of or within autophagosome maturation (occurs in neuron) [mutant phenotype: PMID 20920792]
- Snapin acts causally upstream of or within autophagosome maturation [mutant phenotype: PMID 22797916]
- Snapin acts causally upstream of or within synaptic vesicle maturation [mutant phenotype: PMID 19217378]
- Snapin has protein binding; input Bloc1s2 [physical interaction: PMID 15102850]
- Snapin has protein binding; input Bloc1s3 [physical interaction: PMID 15102850]
- Snapin has protein binding; input Atg14 [physical interaction: PMID 22797916]
- Snapin has protein binding; input Spag6l [physical interaction: PMID 31146259]
- Snapin has protein binding; input Bloc1s1 [physical interaction: PMID 15102850]
Other statements:
- Snapin (located in acrosomal vesicle (part of spermatid)) [direct assay: PMID 31146259]
- Snapin (located in cytoplasmic vesicle (part of spermatocyte)) [direct assay: PMID 31146259]
- Snapin (located in cytosol (part of liver)) [direct assay: PMID 15102850]
- Snapin (located in manchette (part of spermatid)) [direct assay: PMID 31146259]
- Snapin (located in synapse) [sequence orthology: PMID 10195194]
- Snapin (part of BLOC-1 complex) [direct assay: PMID 15102850]